# ACER1
Organism: Homo sapiens
Protein name: Alkaline ceramidase 1

Receptors in cell-cell communication lists:
- S1PR1 (Sphingosine 1-phosphate receptor 1): listed by Pavlicev 2017
- S1PR2 (Sphingosine 1-phosphate receptor 2): listed by Pavlicev 2017
- S1PR3 (Sphingosine 1-phosphate receptor 3): listed by Pavlicev 2017
- S1PR4 (Sphingosine 1-phosphate receptor 4): listed by Pavlicev 2017
- S1PR5 (Sphingosine 1-phosphate receptor 5): listed by Pavlicev 2017